ModelSEED biochemistry: EC 1.1.1 (part 2 of 21)

2397 reactions.

rxn23270 | (-)-endo-fenchol dehydrogenase | Fenchyl alcohol + NAD-P-OR-NOP <=> H+ + D-fenchone + NADH-P-OR-NOP | EC 1.1.1.-, 1.1.1.322; MetaCyc RXN-12955
rxn23342 | RXN-13042.c | NAD + (-)-3-exo-hydroxycamphor <=> NADH + H+ + 3,6-diketocamphane | EC 1.1.1.-; dG'0 2.2 +/- 0.4 kcal/mol (eQuilibrator); MetaCyc RXN-13042
rxn23345 | (-)-thujanol dehydrogenase | NAD + (-)-thujan-3-ol <=> NADH + H+ + (-)-thujan-3-one | EC 1.1.1.-; dG'0 2.2 +/- 0.4 kcal/mol (eQuilibrator); MetaCyc RXN-13053
rxn23357 | nicotine blue oxidoreductase | H+ + 3,3'-bipyridine-2,2',5,5',6,6'-hexol + 2 NAD-P-OR-NOP <=> Blue pigment + 2 NADH-P-OR-NOP | EC 1.1.1.-; MetaCyc RXN-13069; not balanced as written (CI:-2)
rxn23388 | RXN-13103.c | furfuryl alcohol + NAD-P-OR-NOP <=> H+ + Furfural + NADH-P-OR-NOP | EC 1.1.1.-; MetaCyc RXN-13103
rxn23399 | 2-deoxy-scyllo-inosamine dehydrogenase | 2-Deoxy-scyllo-inosamine + NAD-P-OR-NOP <=> H+ + 2-Deoxy-3-keto-scyllo-inosamine + NADH-P-OR-NOP | EC 1.1.1.-, 1.1.1.329; MetaCyc RXN-13118
rxn23509 | hentriaconta-3,6,9,12,19,22,25,28-octaene-16-one-15-oyl-CoA reductase | NADP + 16-hydroxy-hentriaconta-3,6,9,12,19,22,25,28-octaene-15-oyl-CoA <=> NADPH + H+ + hentriaconta-3,6,9,12,19,22,25,28-octaene-16-one-15-oyl-CoA | EC 1.1.1.-; dG'0 6.4 +/- 0.3 kcal/mol (eQuilibrator); MetaCyc RXN-13251
rxn23530 | 3-oxo-stearoyl-CoA-reductase | NADP + (3R)-3-hydroxy-stearoyl-CoA <=> NADPH + H+ + 3-Oxostearoyl-CoA | EC 1.1.1.-; dG'0 6.3 +/- 0.3 kcal/mol (eQuilibrator); MetaCyc RXN-9544; Rhea 39151, 39152, 39153, 39154
rxn23531 | 3-oxo-behenoyl-CoA reductase | NADP + (3R)-3-hydroxy-behenoyl-CoA <=> NADPH + H+ + 3-oxo-behenoyl-CoA | EC 1.1.1.-; dG'0 6.3 +/- 0.3 kcal/mol (eQuilibrator); MetaCyc RXN-13299, RXN-7698; Rhea 39183, 39184, 39185, 39186
rxn23534 | 3-oxo-arachidoyl-CoA reductase | NADP + (3R)-3-hydroxy-arachidoyl-CoA <=> NADPH + H+ + 3-oxo-arachidoyl-CoA | EC 1.1.1.-; dG'0 6.3 +/- 0.3 kcal/mol (eQuilibrator); MetaCyc RXN-13298; Rhea 39171, 39172, 39173, 39174
rxn23535 | 3-oxo-lignoceroyl-CoA reductase | NADP + (3R)-3-hydroxy-lignoceroyl-CoA <=> NADPH + H+ + 3-oxo-lignoceroyl-CoA | EC 1.1.1.-; dG'0 6.3 +/- 0.3 kcal/mol (eQuilibrator); MetaCyc RXN-13300, RXN-7698; Rhea 39195, 39196, 39197, 39198
rxn23536 | 3-oxo-cerotoyl-CoA reductase | NADP + (3R)-3-hydroxy-cerotoyl-CoA <=> NADPH + H+ + 3-oxo-cerotoyl-CoA | EC 1.1.1.-; dG'0 6.3 +/- 0.3 kcal/mol (eQuilibrator); MetaCyc RXN-13301, RXN-7698; Rhea 39207, 39208, 39209, 39210
rxn23561 | 3-oxo-arachidoyl-CoA reductase | NADP + (3R)-3-hydroxy-arachidoyl-CoA <=> NADPH + H+ + 3-oxo-arachidoyl-CoA | EC 1.1.1.-; dG'0 6.3 +/- 0.3 kcal/mol (eQuilibrator); MetaCyc RXN-13298; Rhea 39171, 39172, 39173, 39174; obsolete duplicate of rxn23534
rxn23562 | 3-oxo-behenoyl-CoA reductase | NADP + (3R)-3-hydroxy-behenoyl-CoA <=> NADPH + H+ + 3-oxo-behenoyl-CoA | EC 1.1.1.-; dG'0 6.3 +/- 0.3 kcal/mol (eQuilibrator); MetaCyc RXN-13299, RXN-7698; Rhea 39183, 39184, 39185, 39186; obsolete duplicate of rxn23531
rxn23563 | 3-oxo-lignoceroyl-CoA reductase | NADP + (3R)-3-hydroxy-lignoceroyl-CoA <=> NADPH + H+ + 3-oxo-lignoceroyl-CoA | EC 1.1.1.-; dG'0 6.3 +/- 0.3 kcal/mol (eQuilibrator); MetaCyc RXN-13300, RXN-7698; Rhea 39195, 39196, 39197, 39198; obsolete duplicate of rxn23535
rxn23564 | 3-oxo-cerotoyl-CoA reductase | NADP + (3R)-3-hydroxy-cerotoyl-CoA <=> NADPH + H+ + 3-oxo-cerotoyl-CoA | EC 1.1.1.-; dG'0 6.3 +/- 0.3 kcal/mol (eQuilibrator); MetaCyc RXN-13301, RXN-7698; Rhea 39207, 39208, 39209, 39210; obsolete duplicate of rxn23536
rxn23616 | all-trans-3-hydroxyretinol dehydrogenase | NADP + 3R-all-trans-3-hydroxyretinol-RBPs <=> NADPH + H+ + 3R-All-trans-3-hydroxyretinal-RBPs | EC 1.1.1.-; MetaCyc RXN-13358
rxn23619 | (3S)-11-cis-3-hydroxyretinol dehydrogenase | NADP + 3S-11-cis-3-hydroxyretinol-RBPs <=> NADPH + H+ + 3S-11-cis-3-hydroxyretinal-RBPs | EC 1.1.1.-; MetaCyc RXN-13361
rxn23624 | RXN-13367.c | NADP + All-trans-3-hydroxyretinol-RBPs <=> NADPH + H+ + All-trans-3-hydroxyretinal-RBPs | EC 1.1.1.-; MetaCyc RXN-13367
rxn23626 | 11-cis-3-hydroxyretinol dehydrogenase | NADP + 11-cis-3-hydroxyretinol-RBPs <=> NADPH + H+ + 11-cis-3-hydroxyretinal-RBPs | EC 1.1.1.-; MetaCyc RXN-13369
rxn23634 | mithramycin dehydrogenase | NADP + Plicamycin <=> NADPH + H+ + Mithramycin DK | EC 1.1.1.-; dG'0 6.3 +/- 0.3 kcal/mol (eQuilibrator); MetaCyc RXN-13385
rxn23636 | RXN-13387.c | NADP + CPD-14358 <=> NADPH + H+ + CPD-14357 | EC 1.1.1.-; MetaCyc RXN-13387
rxn23772 | RXN-2121.c | NADP + 18-Hydroxyoleate <=> NADPH + H+ + 18-Oxooleate | EC 1.1.1.-; dG'0 6.9 +/- 0.3 kcal/mol (eQuilibrator); MetaCyc RXN-16416, RXN-2121
rxn23912 | isethionate dehydrogenase | O2 + 4 H+ + Isethionate + Acceptor <=> 2 H2O + Sulfoacetaldehyde + Donor-H2 | EC 1.1.1.-; MetaCyc RXN-4261; not balanced as written (CPDFORMERROR)
rxn23913 | isethionate dehydrogenase | O2 + 4 H+ + Isethionate + Acceptor <=> 2 H2O + Sulfoacetaldehyde + Donor-H2 | EC 1.1.1.-; MetaCyc RXN-4261; not balanced as written (CPDFORMERROR); obsolete duplicate of rxn23912
rxn24388 | (R)-3-hydroxyacyl-CoA:NADP+ oxidoreductase | NADP + Very-Long-Chain-3-Hydroxyacyl-CoAs <=> NADPH + H+ + Very-Long-Chain-oxoacyl-CoAs | EC 1.1.1.-; MetaCyc RXN-7698; also called long-chain 3-ketoacyl-CoA reductase; very-long-chain 3-oxoacyl-CoA reductase
rxn24389 | (R)-3-hydroxyacyl-CoA:NADP+ oxidoreductase | NADP + Very-Long-Chain-3-Hydroxyacyl-CoAs <=> NADPH + H+ + Very-Long-Chain-oxoacyl-CoAs | EC 1.1.1.-; MetaCyc RXN-7698; also called long-chain 3-ketoacyl-CoA reductase; very-long-chain 3-oxoacyl-CoA reductase; obsolete duplicate of rxn24388
rxn24654 | phaseic acid dehydrogenase | Acceptor + (-)-dihydroxyphaseic acid <=> Phaseic acid + Donor-H2 | EC 1.1.1.-; MetaCyc RXN-8154; not balanced as written (CPDFORMERROR)
rxn25065 | RXN-8680.c | NAD + Secoisolariciresinol <=> NADH + H+ + (-)-lactol | EC 1.1.1.-; dG'0 7.7 +/- 0.6 kcal/mol (eQuilibrator); MetaCyc RXN-8680
rxn25066 | RXN-8681.c | NAD + (-)-lactol <=> NADH + H+ + Matairesinol | EC 1.1.1.-; dG'0 -2.2 +/- 0.5 kcal/mol (eQuilibrator); MetaCyc RXN-8681
rxn25347 | RXN-9069.c | H2O + Acceptor + L-sorbosone 2,6-lactone <=> H+ + L-Sorbosonate + Donor-H2 | EC 1.1.1.-; MetaCyc RXN-9069; not balanced as written (CPDFORMERROR)
rxn25405 | RXN-9161.c | H+ + CDP-4-dehydro-3,6-dideoxy-D-glucose epimer + NADH-P-OR-NOP <=> CDP-ascarylose + NAD-P-OR-NOP | EC 1.1.1.M47; MetaCyc RXN-9161
rxn25490 | 4,4'-diaponeurosporenal dehydrogenase | H2O + NAD + 4,4'-Diaponeurosporen-4-al => NADH + 2 H+ + 4,4'-Diaponeurosporenic acid | EC 1.1.1.-, 1.2.1.M7; dG'0 -8.6 +/- 0.4 kcal/mol (eQuilibrator); MetaCyc RXN-9307; Rhea 42384, 42385, 42386, 42387
rxn25650 | 3-oxo-stearoyl-CoA-reductase | NADP + (3R)-3-hydroxy-stearoyl-CoA <=> NADPH + H+ + 3-Oxostearoyl-CoA | EC 1.1.1.-; dG'0 6.3 +/- 0.3 kcal/mol (eQuilibrator); MetaCyc RXN-9544; Rhea 39151, 39152, 39153, 39154; obsolete duplicate of rxn23530
rxn25847 | RXN-9802.c | NADP + 16-Hydroxypalmitate <=> NADPH + H+ + 16-Oxo-palmitate | EC 1.1.1.-; dG'0 6.9 +/- 0.3 kcal/mol (eQuilibrator); MetaCyc RXN-9802
rxn25871 | RXN-9832.c | NAD + S-1-(4-hydroxyphenyl)-ethanol <=> NADH + H+ + 4'-Hydroxyacetophenone | EC 1.1.1.-; dG'0 6.2 +/- 0.3 kcal/mol (eQuilibrator); MetaCyc RXN-9832
rxn25875 | 4-ethylguaiacol dehydrogenase | NADH + H+ + 4-Vinylguaiacol => NAD + 4-ethylguaiacol | EC 1.1.1.-; dG'0 -16.2 +/- 0.5 kcal/mol (eQuilibrator); MetaCyc RXN-9836
rxn25876 | 4-ethylphenol dehydrogenase | NADH + H+ + 4-Vinylphenol => NAD + p-Ethylphenol | EC 1.1.1.-; dG'0 -16.2 +/- 0.5 kcal/mol (eQuilibrator); MetaCyc RXN-9837; Rhea 70603, 70604, 70605, 70606
rxn25947 | IDP1 | NADP + D-threo-Isocitric acid <=> NADPH + H+ + Oxalosuccinate | EC 1.1.1.-, 1.1.1.42; dG'0 6.4 +/- 0.3 kcal/mol (eQuilibrator); KEGG R01899; MetaCyc RXN-9951; also called IDH (ambiguous); IDP; IDP2; IDP3; obsolete duplicate of rxn15278, rxn25948
rxn25948 | IDP1 | NADP + D-threo-Isocitric acid <=> NADPH + H+ + Oxalosuccinate | EC 1.1.1.-, 1.1.1.42; dG'0 6.4 +/- 0.3 kcal/mol (eQuilibrator); KEGG R01899; MetaCyc RXN-9951; also called IDH (ambiguous); IDP; IDP2; IDP3; obsolete duplicate of rxn15278, rxn25947
rxn26077 | RXN0-4281.d | NADPH + H+ + 2-Oxopropanal <=> NADP + Acetol | EC 1.1.1.-; dG'0 -6.5 +/- 0.5 kcal/mol (eQuilibrator); KEGG R02528; MetaCyc RXN0-4281; BiGG ALR2; Rhea 27986, 27987, 27988, 27989; also called aldose reductase (methylglyoxal); obsolete duplicate of rxn01832, rxn26078
rxn26078 | RXN0-4281.r | NADPH + H+ + 2-Oxopropanal <=> NADP + Acetol | EC 1.1.1.-; dG'0 -6.5 +/- 0.5 kcal/mol (eQuilibrator); KEGG R02528; MetaCyc RXN0-4281; BiGG ALR2; Rhea 27986, 27987, 27988, 27989; also called aldose reductase (methylglyoxal); obsolete duplicate of rxn01832, rxn26077
rxn26144 | RXN0-5213.c | NADH + H+ + 2-Oxopropanal <=> NAD + Acetol | EC 1.1.1.-; dG'0 -6.5 +/- 0.5 kcal/mol (eQuilibrator); KEGG R10718; MetaCyc RXN0-5213; Rhea 35615, 35616, 35617, 35618; also called hydroxyacetone:NAD+ 1-oxidoreductase
rxn26338 | RXN0-5410.c | NADP + Glycerol-3-phosphate <=> NADPH + H+ + L-GAP | EC 1.1.1.-; dG'0 8.4 +/- 0.4 kcal/mol (eQuilibrator); MetaCyc RXN0-5410
rxn26410 | RXN0-6487.c | NADPH + H+ + 3-Hydroxypropanal <=> NADP + 1,3-Propanediol | EC 1.1.1.-; dG'0 -6.9 +/- 0.3 kcal/mol (eQuilibrator); MetaCyc RXN0-6487; Rhea 35599, 35600, 35601, 35602
rxn26494 | RXN1A0-6310.c | NADPH + H+ + 4-(3'-acetyl-5'-hydroxy-4'-oxo-1',4'-dihydronapthalen-2'-yl)-3-oxobutanoate <=> NADP + (S)-Chiral alcohol | EC 1.1.1.-; dG'0 -6.4 +/- 0.3 kcal/mol (eQuilibrator); MetaCyc RXN1A0-6310
rxn26764 | RXN4FS-20.c | Abscisic aldehyde + Donor-H2 <=> Abscisic alcohol + Acceptor | EC 1.1.1.-; MetaCyc RXN4FS-20; not balanced as written (CPDFORMERROR)
rxn27014 | RXNQT-4165.d | 3-(3'-Methylthio)propylmalate => CO2 + H+ + 2-Oxo-6-methylthiohexanoic acid | EC 1.1.1.-; KEGG R08625; MetaCyc RXNQT-4165; also called 3-(3'-methylthio)propylmalate oxidoreductase (decarboxylating); not balanced as written (CI:2); obsolete duplicate of rxn14182
rxn27015 | RXNQT-4168.d | 3-(4'-Methylthio)butylmalate => CO2 + H+ + 2-Oxo-7-methylthioheptanoic acid | EC 1.1.1.-; KEGG R08629; MetaCyc RXNQT-4168; also called 3-(4'-methylthio)butylmalate oxidoreductase (decarboxylating); not balanced as written (CI:2); obsolete duplicate of rxn13977
rxn27016 | RXNQT-4171.d | 3-(5'-Methylthio)pentylmalate => CO2 + H+ + 8-Methylthio-2-octanoic acid | EC 1.1.1.-; KEGG R08636; MetaCyc RXNQT-4171; also called 3-(5'-methylthio)pentylmalate oxidoreductase (decarboxylating); not balanced as written (CI:2); obsolete duplicate of rxn14122
rxn27017 | RXNQT-4174.d | 3-(6'-Methylthio)hexylmalate => CO2 + H+ + 9-Methylthio-2-nonanoic acid | EC 1.1.1.-; KEGG R08642; MetaCyc RXNQT-4174; also called 3-(6'-methylthio)hexylmalate oxidoreductase (decarboxylating); not balanced as written (CI:2); obsolete duplicate of rxn14244
rxn27018 | RXNQT-4178.d | 3-(7'-Methylthio)heptylmalate => CO2 + H+ + 10-Methylthio-2-decanoic acid | EC 1.1.1.-; KEGG R08646; MetaCyc RXNQT-4178; also called 3-(7'-methylthio)heptylmalate oxidoreductase (decarboxylating); not balanced as written (CI:2); obsolete duplicate of rxn13983
rxn27414 | UDPMANNACADEHYDROG-RXN.c | H2O + 2 NAD + UDP-N-acetyl-D-mannosamine <=> 2 NADH + 3 H+ + UDP-N-acetyl-beta-D-mannosaminouronate | EC 1.1.1.-, 1.1.1.336; dG'0 -2.5 +/- 0.6 kcal/mol (eQuilibrator); MetaCyc UDPMANNACADEHYDROG-RXN; Rhea 25780, 25781, 25782, 25783
rxn28139 | R542-RXN.d | NAD + (+)-exo-5-Hydroxycamphor <=> NADH + H+ + 2,5-Diketocamphane | EC 1.1.1.-, 1.1.1.1, 1.1.1.327; dG'0 2.2 +/- 0.4 kcal/mol (eQuilibrator); KEGG R10021; MetaCyc R542-RXN; Rhea 32879, 32880, 32881, 32882; also called 5-exo-hydroxycamphor dehydrogenase; 5-exo-hydroxycamphor:NAD+ oxidoreductase; obsolete duplicate of rxn20738, rxn38281, rxn38282, rxn38283
rxn28204 | RXN-11950.c | NADPH + H+ + 4alpha,14alpha-dimethyl-9beta,19-cyclo-5alpha-cholest-24-en-3-one <=> NADP + 31-norcycloartenol | EC 1.1.1.-
rxn28205 | RXN-11961.c | NADPH + H+ + 5alpha-cholesta-7,24-dien-3-one <=> NADP + 5alpha-Cholesta-7,24-dien-3beta-ol | EC 1.1.1.-; MetaCyc RXN-21837
rxn30555 | 1.1.1.170-RXN-(NAD) | NAD + BETA-HYDROXY-4BETA-METHYL-5ALPHA-CHOLEST <=> NADH + CO2 + 4alpha-Methyl-5alpha-cholest-7-en-3-one | EC 1.1.1.170-; not balanced as written (CPDFORMERROR)
rxn30556 | 1.1.1.170-RXN-(NADP) | NADP + BETA-HYDROXY-4BETA-METHYL-5ALPHA-CHOLEST <=> NADPH + CO2 + 4alpha-Methyl-5alpha-cholest-7-en-3-one | EC 1.1.1.170-; not balanced as written (CPDFORMERROR)
rxn31700 | R05351_c | NAD + CoA + Ethylene oxide => NADH + ADP + Acetyl-CoA | EC 1.1.1.-; not balanced as written (MI:C:10/H:11/N:5/O:10/P:2|CI:-4)
rxn32160 | Aryl-alcohol dehydrogenase | NAD + 3-Hydroxybenzyl alcohol <=> NADH + H+ + 3-Hydroxybenzaldehyde | EC 1.1.1.-, 1.1.1.90; dG'0 1.1 +/- 2.1 kcal/mol (dGPredictor); MetaCyc BENZYL-ALCOHOL-DEHYDROGENASE-RXN; also called 3-hydroxybenzyl-alcohol dehydrogenase (NAD+); obsolete duplicate of rxn19227, rxn32161
rxn32161 | Aryl-alcohol dehydrogenase | NAD + 3-Hydroxybenzyl alcohol <=> NADH + H+ + 3-Hydroxybenzaldehyde | EC 1.1.1.-, 1.1.1.90; dG'0 1.1 +/- 2.1 kcal/mol (dGPredictor); MetaCyc BENZYL-ALCOHOL-DEHYDROGENASE-RXN; also called 3-hydroxybenzyl-alcohol dehydrogenase (NAD+); obsolete duplicate of rxn19227, rxn32160
rxn33016 | retinol: NADP+ oxidoreductase | NADP + Retinol <=> NADPH + H+ + Retinal | EC 1.1.1.-, 1.1.1.300; dG'0 3.9 +/- 0.5 kcal/mol (eQuilibrator); KEGG R08379; MetaCyc RXN-10841; Rhea 25033, 25034, 25035, 25036; also called NADP(H)-dependent retinol dehydrogenase/reductase; NADP-retinol dehydrogenase; PSDR1; RDH11; obsolete duplicate of rxn11890, rxn21152, rxn21153
rxn36657 | BAIAEUBSP-RXN.c.metaexp.NADP_NADPH | NADP + Choloyl-CoA <=> NADPH + H+ + 3-oxo-choloyl-CoA | EC 1.1.1.-; dG'0 2.2 +/- 0.4 kcal/mol (eQuilibrator); MetaCyc BAIAEUBSP-RXN
rxn36658 | BAIAEUBSP-RXN.c.metaexp.NAD_NADH | NAD + Choloyl-CoA <=> NADH + H+ + 3-oxo-choloyl-CoA | EC 1.1.1.-, 1.1.1.395; dG'0 2.2 +/- 0.4 kcal/mol (eQuilibrator); MetaCyc BAIAEUBSP-RXN; Rhea 52588, 52589, 52590, 52591
rxn37014 | R262-RXN.c.metaexp.NADP_NADPH | NADPH + H+ + L-Sorbose 1P <=> NADP + D-glucitol 6-phosphate | EC 1.1.1.-; dG'0 -7.1 +/- 0.6 kcal/mol (eQuilibrator); KEGG R03234; MetaCyc R262-RXN; obsolete duplicate of rxn02313
rxn37015 | R262-RXN.c.metaexp.NAD_NADH | NADH + H+ + L-Sorbose 1P <=> NAD + D-glucitol 6-phosphate | EC 1.1.1.-; dG'0 -7.1 +/- 0.6 kcal/mol (eQuilibrator); MetaCyc R262-RXN
rxn37081 | mannitol-1-phosphate dehydrogenase | NADP + D-mannitol, 1-(dihydrogenphosphate) <=> NADPH + H+ + beta-D-Fructose 6-phosphate | EC 1.1.1.-; dG'0 4.9 +/- 0.5 kcal/mol (eQuilibrator); MetaCyc RXN-11508
rxn37092 | glyceraldehyde reductase | NADH + H+ + L-Glycerose <=> NAD + Glycerol | EC 1.1.1.-; dG'0 -7.9 +/- 0.5 kcal/mol (eQuilibrator); MetaCyc RXN-11709
rxn37103 | RXN-12105.c.metaexp.NAD_NADH | NADH + H+ + 2,5-diketo-D-gluconate <=> NAD + L-Sorbosonate | EC 1.1.1.-; dG'0 -8.5 +/- 0.6 kcal/mol (eQuilibrator); MetaCyc RXN-12105
rxn37166 | 4-hydroxybutanal dehydrogenase | NADPH + H+ + 4-hydroxybutanal <=> NADP + 1,4 butylene glycol | EC 1.1.1.-; dG'0 -6.9 +/- 0.3 kcal/mol (eQuilibrator); MetaCyc RXN-12595
rxn37167 | 4-hydroxybutanal dehydrogenase | NADH + H+ + 4-hydroxybutanal <=> NAD + 1,4 butylene glycol | EC 1.1.1.-; dG'0 -6.9 +/- 0.3 kcal/mol (eQuilibrator); MetaCyc RXN-12595
rxn37172 | (-)-endo-fenchol dehydrogenase | NADP + Fenchyl alcohol <=> NADPH + H+ + D-fenchone | EC 1.1.1.-; dG'0 2.2 +/- 0.4 kcal/mol (eQuilibrator); MetaCyc RXN-12955
rxn37173 | (-)-endo-fenchol dehydrogenase | NAD + Fenchyl alcohol <=> NADH + H+ + D-fenchone | EC 1.1.1.-; dG'0 2.2 +/- 0.4 kcal/mol (eQuilibrator); MetaCyc RXN-12955
rxn37176 | nicotine blue oxidoreductase | 2 NADP + H+ + 3,3'-bipyridine-2,2',5,5',6,6'-hexol <=> 2 NADPH + Blue pigment | EC 1.1.1.-; MetaCyc RXN-13069; not balanced as written (CI:-2)
rxn37177 | nicotine blue oxidoreductase | 2 NAD + H+ + 3,3'-bipyridine-2,2',5,5',6,6'-hexol <=> 2 NADH + Blue pigment | EC 1.1.1.-; MetaCyc RXN-13069; not balanced as written (CI:-2)
rxn37178 | RXN-13103.c.metaexp.NADP_NADPH | NADP + furfuryl alcohol <=> NADPH + H+ + Furfural | EC 1.1.1.-; dG'0 6.9 +/- 0.3 kcal/mol (eQuilibrator); MetaCyc RXN-13103
rxn37181 | 2-deoxy-scyllo-inosamine dehydrogenase | NADP + 2-Deoxy-scyllo-inosamine <=> NADPH + H+ + 2-Deoxy-3-keto-scyllo-inosamine | EC 1.1.1.-; dG'0 2.2 +/- 0.4 kcal/mol (eQuilibrator); KEGG R10130; MetaCyc RXN-13118; Rhea 33879, 33880, 33881, 33882; also called 2-deoxy-scyllo-inosamine:NADP+ 1-oxidoreductase
rxn37625 | RXN-12968.c.plantexp.NADP_NADPH | NADPH + H+ + 3-oxo-dihomo gamma-linolenoyl-CoA <=> NADP + 3-hydroxy-dihomo gamma-linolenoyl-CoA | EC 1.1.1.-; dG'0 -6.3 +/- 0.3 kcal/mol (eQuilibrator); Rhea 39311, 39312, 39313, 39314
rxn37626 | RXN-12968.c.plantexp.NAD_NADH | NADH + H+ + 3-oxo-dihomo gamma-linolenoyl-CoA <=> NAD + 3-hydroxy-dihomo gamma-linolenoyl-CoA | EC 1.1.1.-; dG'0 -6.4 +/- 0.3 kcal/mol (eQuilibrator)
rxn37631 | RXN-8053.c.plantexp.NAD_NADH | NADH + H+ + artemisinic aldehyde => NAD + (11R)-dihydroartemisinic aldehyde | EC 1.1.1.-; dG'0 -15.4 +/- 0.4 kcal/mol (eQuilibrator)
rxn37672 | Aldose reductase | NADH + H+ + D-Glyceraldehyde => NAD + Glycerol | EC 1.1.1.-, 1.1.1.1, 1.1.1.21, 1.1.1.72; dG'0 -10.6 +/- 0.6 kcal/mol (eQuilibrator); KEGG R01036; MetaCyc RXN-11709; BiGG ALCD19; Rhea 30027, 30028, 30029, 30030; also called Glycerol:NAD+ oxidoreductase; Polyol dehydrogenase (NADP+); alcohol dehydrogenase (glycerol); glyceraldehyde reductase; obsolete duplicate of rxn00763
rxn38281 | R542-RXN.e | NAD + (+)-exo-5-Hydroxycamphor <=> NADH + H+ + 2,5-Diketocamphane | EC 1.1.1.-, 1.1.1.1, 1.1.1.327; dG'0 2.2 +/- 0.4 kcal/mol (eQuilibrator); KEGG R10021; MetaCyc R542-RXN; Rhea 32879, 32880, 32881, 32882; also called 5-exo-hydroxycamphor dehydrogenase; 5-exo-hydroxycamphor:NAD+ oxidoreductase; obsolete duplicate of rxn20738, rxn28139, rxn38282, rxn38283
rxn38282 | R542-RXN.m | NAD + (+)-exo-5-Hydroxycamphor <=> NADH + H+ + 2,5-Diketocamphane | EC 1.1.1.-, 1.1.1.1, 1.1.1.327; dG'0 2.2 +/- 0.4 kcal/mol (eQuilibrator); KEGG R10021; MetaCyc R542-RXN; Rhea 32879, 32880, 32881, 32882; also called 5-exo-hydroxycamphor dehydrogenase; 5-exo-hydroxycamphor:NAD+ oxidoreductase; obsolete duplicate of rxn20738, rxn28139, rxn38281, rxn38283
rxn38283 | R542-RXN.n | NAD + (+)-exo-5-Hydroxycamphor <=> NADH + H+ + 2,5-Diketocamphane | EC 1.1.1.-, 1.1.1.1, 1.1.1.327; dG'0 2.2 +/- 0.4 kcal/mol (eQuilibrator); KEGG R10021; MetaCyc R542-RXN; Rhea 32879, 32880, 32881, 32882; also called 5-exo-hydroxycamphor dehydrogenase; 5-exo-hydroxycamphor:NAD+ oxidoreductase; obsolete duplicate of rxn20738, rxn28139, rxn38281, rxn38282
rxn38971 | RXN-6903.m.chlamyexp.NADP_NADPH | NADPH + H+ + 4-Oxobutanoate <=> NADP + 4-Hydroxybutanoate | EC 1.1.1.-, 1.1.1.co, 1.2.1.16; dG'0 -0.8 +/- 0.0 kcal/mol (openTECR); KEGG R09281; MetaCyc RXN-11002, RXN-6903; Rhea 26381, 26382, 26383, 26384; also called 4-hydroxybutanoate:NADP+ oxidoreductase; obsolete duplicate of rxn16141
rxn39096 | 1.1.1.288-RXN | NAD + CPD1F-92 <=> NADH + H+ + Abscisic aldehyde | EC 1.1.1.288-
rxn40442 | propan-2-ol:NAD+ oxidoreductase | NAD + 2-Propanol <=> NADH + H+ + Acetone | EC 1.1.1.M22; dG'0 0.8 +/- 0.7 kcal/mol (openTECR); KEGG R10703; MetaCyc RXN-17571; Rhea 41984, 41985, 41986, 41987
rxn40555 | unnamed reaction | NADPH + H+ + (4E,9R,11R)-9,11-dihydroxy-29-(4-hydroxyphenyl)-4-methylnonacos-4-en-3-one => NADP + (4S,9R,11R)-9,11-dihydroxy-29-(4-hydroxyphenyl)-4-methylnonacosan-3-one | EC 1.1.1.M10; dG'0 -14.7 +/- 0.5 kcal/mol (eQuilibrator); MetaCyc RXN-17304
rxn40578 | dihydrouridine synthase | NADP + tRNA-Dihydrouridines <=> NADPH + H+ + tRNA-uridines | EC 1.1.1.-; MetaCyc RXN0-1281
rxn40641 | unnamed reaction | NADP + (3R,4S,9R,11R)-27-(4-hydroxyphenyl)-4-methylheptacosane-3,9,11-triol <=> NADPH + H+ + (4S,9R,11R)-9,11-dihydroxy-27-(4-hydroxyphenyl)-4-methylheptacosan-3-one | EC 1.1.1.M11; dG'0 6.4 +/- 0.3 kcal/mol (eQuilibrator); MetaCyc RXN-17234
rxn41004 | unnamed reaction | NAD + 1,5-Anhydroglucitol <=> NADH + H+ + 1,5-Anhydro-D-fructose | EC 1.1.1.M2; dG'0 2.2 +/- 0.4 kcal/mol (eQuilibrator); MetaCyc RXN-16613
rxn41067 | unnamed reaction | NAD + narcotine hemiacetal <=> NADH + 2 H+ + Noscapine | EC 1.1.1.ee; MetaCyc RXN-13812; Rhea 57404, 57405, 57406, 57407
rxn41075 | unnamed reaction | NAD + (3R)-hydroxy-5-trans-dodecenoyl-CoA <=> NADH + H+ + (5E)-3-oxo-dodec-5-enoyl-CoA | EC 1.1.1.M19; dG'0 6.4 +/- 0.3 kcal/mol (eQuilibrator); MetaCyc RXN-14802
rxn41169 | unnamed reaction | NAD + L-threitol <=> NADH + H+ + L-Erythrulose | EC 1.1.1.M29; dG'0 6.7 +/- 0.7 kcal/mol (eQuilibrator); MetaCyc RXN-17764; Rhea 48760, 48761, 48762, 48763
rxn41487 | unnamed reaction | NAD + 2-epi-5-epi-valiolone <=> NADH + 2 H+ + 1,4,5-trihydroxy-5-hydroxymethyl-cyclohex-1-en-3-one | EC 1.1.1.M23; MetaCyc RXN-17364
rxn41708 | unnamed reaction | NADP + (3R,4R)-4-(hydroxymethyl)-3-[(1R)-1-hydroxyoctyl]oxolan-2-one <=> NADPH + H+ + (4R)-4-(hydroxymethyl)-3-octanoyloxolan-2-one | EC 1.1.1.eb; dG'0 6.3 +/- 0.3 kcal/mol (eQuilibrator); MetaCyc RXN-18657
rxn41801 | unnamed reaction | NAD + (4R,6R)-actinol <=> NADH + H+ + (6R)-2,2,6-trimethyl-1,4-cyclohexanedione | EC 1.1.1.M48; dG'0 2.2 +/- 0.4 kcal/mol (eQuilibrator); MetaCyc RXN-19806; Rhea 46676, 46677, 46678, 46679
rxn42379 | unnamed reaction | H2O + 2 NAD + 2-hydroxyethyl-CoM <=> 2 NADH + 3 H+ + 2-carboxyethyl-CoM | EC 1.1.1.M24; dG'0 -2.0 +/- 0.6 kcal/mol (eQuilibrator); MetaCyc RXN-17601
rxn44109 | unnamed reaction | PMSA + NAD-P-OR-NOP <=> H+ + (Z) phenylmethanethial S-oxide + NADH-P-OR-NOP | EC 1.1.1.M1; MetaCyc RXN-11526
rxn45908 | unnamed reaction | NAD + Isopyridoxal <=> NADH + H+ + 5-Pyridoxolactone | EC 1.1.1.M46; MetaCyc RXN-19621; Rhea 51588, 51589, 51590, 51591
rxn45965 | 3-hydroxyjuglone reductase | NAD + 3,5-dihydroxy-1,4-naphthoquinol <=> NADH + 2 H+ + 3,5-Dihydroxy-1,4-naphthoquinone | EC 1.1.1.M32; MetaCyc RXN-17964
rxn46809 | unnamed reaction | NAD + tert-butoxymethanol <=> NADH + H+ + tert-butyl formate | EC 1.1.1.M26; MetaCyc RXN-17613
rxn47064 | unnamed reaction | NAD-P-OR-NOP + 4-hydroxypentanoyl-CoA <=> H+ + NADH-P-OR-NOP + 4-oxopentanoyl-CoA | EC 1.1.1.M44; MetaCyc RXN-19186
rxn47577 | unnamed reaction | NAD + Phycite <=> NADH + H+ + D-Erythrulose | EC 1.1.1.M28; dG'0 6.2 +/- 0.4 kcal/mol (eQuilibrator); MetaCyc RXN-17763; Rhea 48756, 48757, 48758, 48759
rxn47834 | unnamed reaction | NADP + C9-Reduced-Nonaketamide-OxyC <=> NADPH + H+ + Nonaketamide-OxyC | EC 1.1.1.M31; MetaCyc RXN-17986
rxn00543 | ethanol:NAD+ oxidoreductase | NAD + Ethanol <=> NADH + H+ + Acetaldehyde | EC 1.1.1.1, 1.1.1.71; dG'0 4.6 +/- 2.1 kcal/mol (openTECR); KEGG R00754; MetaCyc ALCOHOL-DEHYDROG-RXN, ALCOHOL-DEHYDROGENASE-NADP+-RXN; BiGG ADH1, ADH2, ADH3, ADH4, ADH5, ALCD1; Rhea 25290, 25291, 25292, 25293; also called Alcohol dehydrogenase 1; Alcohol dehydrogenase 3; alcohol dehydrogenase (ethanol); alcohol dehydrogenase, reverse rxn (acetaldehyde -> ethanol)
rxn01530 | retinol:NAD+ oxidoreductase | NAD + Retinol <=> NADH + H+ + Retinal | EC 1.1.1.1, 1.1.1.105; dG'0 0.7 +/- 1.4 kcal/mol (openTECR); KEGG R02124; MetaCyc RETINOL-DEHYDROGENASE-RXN; Rhea 21284, 21285, 21286, 21287; also called MDR; Retinol dehydrogenase; all-trans retinol dehydrogenase; all-trans-retinol dehydrogenase (NAD)
rxn01710 | Propane-1,3-diol:NAD+ 1-oxidoreductase | NADH + H+ + Propanal <=> NAD + Optal | EC 1.1.1.1, 1.1.1.202; KEGG R02377; MetaCyc ALCOHOL-DEHYDROGENASE-NADP+-RXN, RXN-13198; BiGG ALCD2z; Rhea 50704, 50705, 50706, 50707; also called alcohol dehydrogenase (propanol: NAD); propanol dehydrogenase
rxn01902 | Phenylethylalcohol:NAD+ oxidoreductase | NAD + 2-phenylethanol <=> NADH + H+ + alpha-Tolualdehyde | EC 1.1.1.1, 1.1.1.90; dG'0 6.9 +/- 0.3 kcal/mol (eQuilibrator); KEGG R02611; MetaCyc RXN-7700; BiGG ALCD25xi, ALCD25xim; Rhea 63740, 63741, 63742, 63743; also called aldehyde dehydrogenase (2-phenylethanol, NAD)
rxn02996 | 4-Hydroxyphenylethanol:NAD+ oxidoreductase | NAD + Tyrosol <=> NADH + H+ + 4-Hydroxyphenylacetaldehyde | EC 1.1.1.1, 1.1.1.90; dG'0 6.9 +/- 0.3 kcal/mol (eQuilibrator); KEGG R04304; MetaCyc RXN3O-4113
rxn03282 | R04805 | NAD + 5beta-Cholestane-3alpha,7alpha,26-triol <=> NADH + H+ + 3alpha,7alpha-Dihydroxy-5beta-cholestan-26-al | EC 1.1.1.1; dG'0 6.9 +/- 0.3 kcal/mol (eQuilibrator); KEGG R04805
rxn03333 | 3,4-dihydroxyphenylethyleneglycol:NAD+ oxidoreductase | NAD + 3,4-Dihydroxyphenylethyleneglycol <=> NADH + H+ + 3,4-Dihydroxymandelaldehyde | EC 1.1.1.1; dG'0 6.8 +/- 0.3 kcal/mol (eQuilibrator); KEGG R04880; MetaCyc RXN-10911; Rhea 31147, 31148, 31149, 31150; also called 3,4-dihydroxyphenylglycolaldehyde reductase
rxn03548 | rxn03548 | trans-3-Chloro-2-propene-1-ol => 2 H+ + 3-Chloroallyl aldehyde | EC 1.1.1.1; dG'0 -6.6 +/- 0.5 kcal/mol (eQuilibrator); not balanced as written (CI:2)
rxn03549 | rxn03549 | cis-3-Chloro-2-propene-1-ol => 2 H+ + 3-Chloroallyl aldehyde | EC 1.1.1.1; dG'0 -6.6 +/- 0.5 kcal/mol (eQuilibrator); not balanced as written (CI:2)
rxn03955 | 3-Methylbutanol:NAD(P) oxidoreductase | NAD + Isoamyl alcohol <=> NADH + H+ + 3-Methylbutanal | EC 1.1.1.1, 1.1.1.265; dG'0 6.9 +/- 0.3 kcal/mol (eQuilibrator); KEGG R05685; MetaCyc 1.1.1.265-RXN, RXN-7693; BiGG ALCD24xi, ALCD24xim; Rhea 18529, 18530, 18531, 18532; also called aldehyde dehydrogenase (isoamyl alcohol, NAD)
rxn04726 | 1-hydroxymethylnaphthalene:NAD+ oxidoreductase | NAD + 1-Naphthalenemethanol <=> NADH + H+ + 1-Naphthaldehyde | EC 1.1.1.1; dG'0 6.9 +/- 0.3 kcal/mol (eQuilibrator); KEGG R06917
rxn04736 | (2-naphthyl)methanol:NAD+ oxidoreductase | NAD + (2-Naphthyl)methanol <=> NADH + H+ + 2-Naphthaldehyde | EC 1.1.1.1; dG'0 6.9 +/- 0.3 kcal/mol (eQuilibrator); KEGG R06927; also called alcohol:NAD+ oxidoreductase
rxn04908 | trichloroethanol:NAD+ oxidoreductase | NADH + H+ + Chloral hydrate => H2O + NAD + Trichloroethanol | EC 1.1.1.1; KEGG R07105
rxn05871 | primary_alcohol:NAD+ oxidoreductase | NAD + 1-Alcohol <=> NADH + H+ + RCHO | EC 1.1.1.1, 1.1.1.71; KEGG R00623; Rhea 12076, 12077, 12078, 12079
rxn05872 | Secondary_alcohol:NAD+ oxidoreductase | NAD + Secondary alcohol <=> NADH + H+ + Ketone | EC 1.1.1.1; KEGG R00624
rxn06889 | CHLREDRAFT_121409 hypothetical protein  [SP:A8JB38_CHLRE] | cis-3-Chloro-2-propene-1-ol => 2 H+ + cis-3-Chloroallyl aldehyde | EC 1.1.1.1; dG'0 -6.6 +/- 0.5 kcal/mol (eQuilibrator); also called CHLREDRAFT_121409 hypothetical protein [SP:A8JB38_CHLRE]; not balanced as written (CI:2)
rxn07236 | alcohol:NAD+ oxidoreductase | NAD + Alcohol <=> NADH + H+ + RCHO | EC 1.1.1.1, 1.1.1.71; KEGG R07326; not balanced as written (MI:C:1/H:2)
rxn07237 | alcohol:NAD+ oxidoreductase | NAD + Alcohol <=> NADH + H+ + Ketone | EC 1.1.1.1; KEGG R07327; not balanced as written (MI:C:1/H:1/R:1)
rxn10770 | R08557 | NAD + Choline <=> NADH + H+ + Betaine aldehyde | EC 1.1.1.1; dG'0 5.8 +/- 0.4 kcal/mol (eQuilibrator); KEGG R08557; MetaCyc RXN-6021; BiGG CHOLD; Rhea 33051, 33052, 33053, 33054; also called choline dehydrogenase
rxn11809 | alcophosphamide:NAD+ oxidoreductase | NADH + H+ + Aldophosphamide <=> NAD + Alcophosphamide | EC 1.1.1.1; KEGG R08281
rxn11834 | 2-phenyl-1,3-propanediol monocarbamate:NAD+ oxidoreductase | NAD + 2-Phenyl-1,3-propanediol monocarbamate <=> NADH + H+ + 3-Carbamoyl-2-phenylpropionaldehyde | EC 1.1.1.1; dG'0 6.9 +/- 0.3 kcal/mol (eQuilibrator); KEGG R08306
rxn11838 | 4-hydroxy-5-phenyltetrahydro-1,3-oxazin-2-one:NAD+ oxidoreductase | NAD + 4-Hydroxy-5-phenyltetrahydro-1,3-oxazin-2-one => NADH + H+ + 5-Phenyl-1,3-oxazinane-2,4-dione | EC 1.1.1.1; KEGG R08310
rxn14054 | trans-3-Chloro-2-propene-1-ol:NAD+ oxidoreductase | NAD + trans-3-Chloro-2-propene-1-ol <=> NADH + H+ + 3-Chloroallyl aldehyde | EC 1.1.1.1; dG'0 6.9 +/- 0.3 kcal/mol (eQuilibrator); KEGG R05233
rxn14089 | cis-3-chloro-2-propene-1-ol:NAD+ oxidoreductase | NAD + cis-3-Chloro-2-propene-1-ol <=> NADH + H+ + cis-3-Chloroallyl aldehyde | EC 1.1.1.1; dG'0 6.9 +/- 0.3 kcal/mol (eQuilibrator); KEGG R05234
rxn19086 | alcohol dehydrogenase | NAD + Primary-Alcohols <=> NADH + H+ + Aldehydes | EC 1.1.1.1; MetaCyc ALCOHOL-DEHYDROG-GENERIC-RXN; also called ADH; NAD-dependent alcohol dehydrogenase; NAD-specific aromatic alcohol dehydrogenase; NADH-alcohol dehydrogenase
rxn19087 | alcohol dehydrogenase | NAD + Primary-Alcohols <=> NADH + H+ + Aldehydes | EC 1.1.1.1; MetaCyc ALCOHOL-DEHYDROG-GENERIC-RXN; also called ADH; NAD-dependent alcohol dehydrogenase; NAD-specific aromatic alcohol dehydrogenase; NADH-alcohol dehydrogenase; obsolete duplicate of rxn19086
rxn20774 | retinene reductase | NAD + Retinol <=> NADH + H+ + Retinal | EC 1.1.1.1, 1.1.1.105; dG'0 0.7 +/- 1.4 kcal/mol (openTECR); KEGG R02124; MetaCyc RETINOL-DEHYDROGENASE-RXN; Rhea 21284, 21285, 21286, 21287; also called MDR; Retinol dehydrogenase; Retinol:NAD+ oxidoreductase; all-trans retinol dehydrogenase; obsolete duplicate of rxn01530, rxn32074
rxn21117 | 5-hydroxyindole acetaldehyde reductase | NADH + H+ + 5-Hydroxyindoleacetaldehyde <=> NAD + 1H-indole-3-ethanol, 5-hydroxy- | EC 1.1.1.1; dG'0 -6.9 +/- 0.3 kcal/mol (eQuilibrator); MetaCyc RXN-10781; also called 5-hydroxytryptophol dehydrogenase
rxn21217 | 3,4-dihydroxyphenylglycol dehydrogenase | NAD + 3-Methoxy-4-hydroxyphenylethyleneglycol <=> NADH + H+ + 3-Methoxy-4-hydroxyphenylglycolaldehyde | EC 1.1.1.1; dG'0 6.8 +/- 0.3 kcal/mol (eQuilibrator); MetaCyc RXN-10915
rxn22912 | alcohol dehydrogenase | NAD + Secondary-Alcohols <=> NADH + H+ + LONG-CHAIN-KETONE | EC 1.1.1.1; MetaCyc RXN-12448; also called ADH; NAD-dependent alcohol dehydrogenase; NAD-specific aromatic alcohol dehydrogenase; NADH-alcohol dehydrogenase
rxn23384 | RXN-13099.c | NAD + furfuryl alcohol <=> NADH + H+ + Furfural | EC 1.1.1.1; dG'0 6.9 +/- 0.3 kcal/mol (eQuilibrator); KEGG R10217; MetaCyc RXN-13099, RXN-13103
rxn24075 | RXN-5424.c | NAD + indole-3-glycol <=> NADH + H+ + 3-Indoleglycolaldehyde | EC 1.1.1.1; dG'0 6.4 +/- 0.3 kcal/mol (eQuilibrator); MetaCyc RXN-5424; also called indole-3-glycol dehydrogenase
rxn24079 | RXN-5444.c | NAD + indole-3-ketol <=> NADH + H+ + 3-indoleglyoxal | EC 1.1.1.1; dG'0 6.9 +/- 0.3 kcal/mol (eQuilibrator); MetaCyc RXN-5444; also called indole-3-ketol dehydrogenase
rxn24352 | RXN-7657.c | NAD + Isobutyl alcohol <=> NADH + H+ + isobutanal | EC 1.1.1.1; dG'0 6.9 +/- 0.3 kcal/mol (eQuilibrator); MetaCyc RXN-7657; Rhea 64692, 64693, 64694, 64695
rxn24353 | RXN-7657.m | NAD + Isobutyl alcohol <=> NADH + H+ + isobutanal | EC 1.1.1.1; dG'0 6.9 +/- 0.3 kcal/mol (eQuilibrator); MetaCyc RXN-7657; Rhea 64692, 64693, 64694, 64695; obsolete duplicate of rxn24352, rxn38417, rxn38418, rxn38419
rxn24382 | RXN-7693.m | NAD + Isoamyl alcohol <=> NADH + H+ + 3-Methylbutanal | EC 1.1.1.1, 1.1.1.265; dG'0 6.9 +/- 0.3 kcal/mol (eQuilibrator); KEGG R05685; MetaCyc 1.1.1.265-RXN, RXN-7693; BiGG ALCD24xi, ALCD24xim; Rhea 18529, 18530, 18531, 18532; also called 3-Methylbutanol:NAD(P) oxidoreductase; aldehyde dehydrogenase (isoamyl alcohol, NAD); obsolete duplicate of rxn03955, rxn28352, rxn38424, rxn38425
rxn24383 | RXN-7694.c | NAD + 2-methyl-n-butanol <=> NADH + H+ + 2-Methylbutanal | EC 1.1.1.1; dG'0 6.9 +/- 0.3 kcal/mol (eQuilibrator); MetaCyc RXN-7694
rxn24384 | RXN-7694.m | NAD + 2-methyl-n-butanol <=> NADH + H+ + 2-Methylbutanal | EC 1.1.1.1; dG'0 6.9 +/- 0.3 kcal/mol (eQuilibrator); MetaCyc RXN-7694; obsolete duplicate of rxn24383, rxn28353, rxn38426, rxn38427
rxn24403 | RXN-7700.m | NAD + 2-phenylethanol <=> NADH + H+ + alpha-Tolualdehyde | EC 1.1.1.1, 1.1.1.90; dG'0 6.9 +/- 0.3 kcal/mol (eQuilibrator); KEGG R02611; MetaCyc RXN-7700; BiGG ALCD25xi, ALCD25xim; Rhea 63740, 63741, 63742, 63743; also called Phenylethylalcohol:NAD+ oxidoreductase; aldehyde dehydrogenase (2-phenylethanol, NAD); obsolete duplicate of rxn01902, rxn28356, rxn38429, rxn38430
rxn24405 | RXN-7706.c | NAD + 3-hydroxypropyl methyl sulfide <=> NADH + H+ + MTAL | EC 1.1.1.1; dG'0 6.9 +/- 0.3 kcal/mol (eQuilibrator); MetaCyc RXN-7706
rxn24406 | RXN-7706.m | NAD + 3-hydroxypropyl methyl sulfide <=> NADH + H+ + MTAL | EC 1.1.1.1; dG'0 6.9 +/- 0.3 kcal/mol (eQuilibrator); MetaCyc RXN-7706; obsolete duplicate of rxn24405, rxn28357, rxn38431, rxn38432
rxn26743 | RXN3O-4113.m | NAD + Tyrosol <=> NADH + H+ + 4-Hydroxyphenylacetaldehyde | EC 1.1.1.1, 1.1.1.90; dG'0 6.9 +/- 0.3 kcal/mol (eQuilibrator); KEGG R04304; MetaCyc RXN3O-4113; also called 4-Hydroxyphenylethanol:NAD+ oxidoreductase; obsolete duplicate of rxn02996, rxn38667, rxn38668, rxn38669
rxn27699 | ALCOHOL-DEHYDROG-GENERIC-RXN.d | NAD + Alcohols <=> NADH + H+ + Aldehydes-Or-Ketones | EC 1.1.1.1; not balanced as written (CPDFORMERROR)
rxn27700 | ALCOHOL-DEHYDROG-RXN.d | NAD + Ethanol <=> NADH + H+ + Acetaldehyde | EC 1.1.1.1, 1.1.1.71; dG'0 4.6 +/- 2.1 kcal/mol (openTECR); KEGG R00754; MetaCyc ALCOHOL-DEHYDROG-RXN, ALCOHOL-DEHYDROGENASE-NADP+-RXN; BiGG ADH1, ADH2, ADH3, ADH4, ADH5, ALCD1; Rhea 25290, 25291, 25292, 25293; also called Alcohol dehydrogenase 1; Alcohol dehydrogenase 3; Ethanol:NAD+ oxidoreductase; alcohol dehydrogenase (ethanol); obsolete duplicate of rxn00543, rxn30083, rxn38033, rxn38034
rxn28318 | RXN-6021.d | NAD + Choline <=> NADH + H+ + Betaine aldehyde | EC 1.1.1.1; dG'0 5.8 +/- 0.4 kcal/mol (eQuilibrator); KEGG R08557; MetaCyc RXN-6021; BiGG CHOLD; Rhea 33051, 33052, 33053, 33054; also called choline dehydrogenase; obsolete duplicate of rxn10770, rxn38396, rxn38397, rxn38398
rxn28352 | RXN-7693.d | NADH + H+ + 3-Methylbutanal <=> NAD + Isoamyl alcohol | EC 1.1.1.1, 1.1.1.265; dG'0 -6.9 +/- 0.3 kcal/mol (eQuilibrator); KEGG R05685; MetaCyc 1.1.1.265-RXN, RXN-7693; BiGG ALCD24xi, ALCD24xim; Rhea 18529, 18530, 18531, 18532; also called 3-Methylbutanol:NAD(P) oxidoreductase; aldehyde dehydrogenase (isoamyl alcohol, NAD); obsolete duplicate of rxn03955, rxn24382, rxn38424, rxn38425
rxn28353 | RXN-7694.d | NADH + H+ + 2-Methylbutanal <=> NAD + 2-methyl-n-butanol | EC 1.1.1.1; dG'0 -6.9 +/- 0.3 kcal/mol (eQuilibrator); MetaCyc RXN-7694; obsolete duplicate of rxn24383, rxn24384, rxn38426, rxn38427